Organism: Mannheimia succiniciproducens (strain KCTC 0769BP / MBEL55E)

Member: 2-succinyl-5-enolpyruvyl-6-hydroxy-3-cyclohexene-1-carboxylate synthase, gene menD (MS1794), UniProt Q65RK9, EC 2.2.1.9
  isochorismate + 2-oxoglutarate + H(+) = 5-enolpyruvoyl-6-hydroxy-2-succinyl-cyclohex-3-ene-1-carboxylate + CO2 [RHEA:25593]
  Cofactors: Mg(2+), Mn(2+), thiamine diphosphate
  Function: Catalyzes the thiamine diphosphate-dependent decarboxylation of 2-oxoglutarate and the subsequent addition of the resulting succinic semialdehyde-thiamine pyrophosphate anion to isochorismate to yield 2-succinyl-5-enolpyruvyl-6-hydroxy-3-cyclohexene-1-carboxylate (SEPHCHC).
  Evidence for the pathway: by sequence model

Pathway: menaquinone biosynthesis (quinol/quinone metabolism) in Mannheimia succiniciproducens (strain KCTC 0769BP / MBEL55E).
